Curated chemical-gene interactions, Comparative Toxicogenomics Database
Organism: Rattus norvegicus

The compound results in increased activity of protein:
- Casp3, Casp8, Casp9 (PMID 19505369)
- Pon1 (PMID 27387541)

The compound results in increased localization of protein:
- Rhoa (PMID 19505369)

Interactions in context:
- [the compound results in increased activity of PON1 protein] which results in increased metabolism of homocysteine thiolactone (PMID 27387541)
- [the compound results in increased activity of PON1 protein] which results in increased metabolism of Paraoxon (PMID 27387541)
- [the compound results in increased activity of PON1 protein] which results in increased metabolism of phenyl acetate (PMID 27387541)

Effects on cell and tissue processes:
- the compound results in increased apoptotic DNA fragmentation, in Myoblasts, Skeletal, Cell Line (PMID 19505369)
- Atorvastatin promotes the reaction [the compound results in increased apoptotic process], in Myoblasts, Skeletal, Cell Line (PMID 19505369)
- geranylgeraniol inhibits the reaction [the compound results in increased apoptotic process], in Myoblasts, Skeletal, Cell Line (PMID 19505369)
- the compound results in decreased apoptotic process, in Osteocytes (PMID 17240209)
- [[the compound results in decreased protein prenylation] which affects the activity of RHOA protein] which results in decreased apoptotic process, in Myoblasts, Skeletal, Cell Line (PMID 19505369)
- the compound results in increased apoptotic process, in Myoblasts, Skeletal, Cell Line (PMID 19505369)
- the compound results in decreased protein prenylation, in Myoblasts, Skeletal, Cell Line (PMID 19505369)
- [the compound results in decreased protein prenylation] which results in decreased activity of RHOA protein, in Myoblasts, Skeletal, Cell Line (PMID 19505369)

Compound: Risedronic Acid (MeSH D000068296)
